Antimicrobial resistance

Organism: Homo sapiens
Source: Reactome R-HSA-9913143; GO: response to antibiotic (GO:0046677)

Parent pathway: Action of antimicrobials and antimicrobial resistance

Resistance of microorganisms (bacteria, viruses, parasites) to antimicrobials is one of the most important public health problems. Infection with enterobacteria is treated with antibiotics from four groups (beta-lactams, aminoglycosides, tetracyclins and fluorquinolones). The main resistance mechanisms against these molecules are enzymatic degradation, efflux, inhibition of the drug's binding reaction, or usage of a back up pathway. Resistance against antiseptics and disinfectants is conferred by efflux proteins, biofilm formation or modification of targets (reviewed in Tong et al., 2021). Resistance mechanisms are either acquired by mutation, by horizontal gene transfer, or are already intrinsic to the organism. Participation of the organism in a consortium (like in biofilms) enables additional resistance mechanisms (reviewed in van Acker et al. 2014; van Acker & Coenye 2016; Alav et al., 2021; Aminov & Mackie 2007; Doi et al., 2016; Peterson & Kaur 2018; Urban-Chmiel et al., 2022).
References, PMID: 33617866, 36009947, 30555448, 27208771, 33909410, 27129224, 17490428, 24598086

Steps, following the curated links (steps without a link are placed after those that make their inputs):

1. TetB exports tetracyclines
In a study of tetracycline resistant E. coli the most common resistance gene in human infections was tetB. The encoded protein is a transmembrane transporter of the major facilitator type (Schwaiger et al., 2010). Homologous proteins export tetracyclines via a proton antiport mechanism (Sapunaric & Levy, 2005).
Equation: H+ [periplasmic space] + tetracyclines:Mg2+ [cytosol] -> tetracyclines:Mg2+ [periplasmic space] + H+ [cytosol]
Catalyst: TetB [plasma membrane], xenobiotic transmembrane transporter activity
Where:
  tetracyclines:Mg2+ = complex of tetracycline antibiotics, Mg2+
  tetracycline antibiotics = any of doxycycline, tetracycline
  doxycycline = doxycycline [Guide to Pharmacology:6464]
  tetracycline = tetracycline [Guide to Pharmacology:10927]
References, PMID: 19939589, 16000721
Leads to: step 10

2. MdfA transports tetracyclines from the cytosol to the periplasmic space
Major facilitator-type (MFS) efflux pumps consist of a single protein. MdfA is a member of this group and exports a wide range of substrates, conferring multidrug resistance to enterobacteria. Export is coupled to the transmembrane proton (H+) or ion chemical gradient (Edgar & Bibi 1997, Lewinson et al. 2003; Nagarathinam et al., 2017).
Equation: H+ [periplasmic space] + tetracyclines:Mg2+ [cytosol] -> tetracyclines:Mg2+ [periplasmic space] + H+ [cytosol]
Catalyst: MdfA [plasma membrane], xenobiotic transmembrane transporter activity
References, PMID: 9079913, 28695852, 12578981
Leads to: step 10

3. TetA exports tetracyclines
A common tetracycline resistance gene in human infections with E. coli are genes coding for the TetA transmembrane transporter of major facilitator type (Schwaiger et al., 2010). TetA proteins export tetracyclines via a proton antiport mechanism (Sapunaric & Levy, 2005). There are at least four homologous tetA genes in the E. coli genome, localized on plasmids.
Equation: H+ [periplasmic space] + tetracyclines:Mg2+ [cytosol] -> tetracyclines:Mg2+ [periplasmic space] + H+ [cytosol]
Catalyst: TetA homologs [plasma membrane], xenobiotic transmembrane transporter activity
Where:
  TetA homologs = any of TetA
References, PMID: 19939589, 16000721
Leads to: step 10

4. OqxA exports fluoroquinolones
OqxA is a transport protein of the Resistance-Nodulation-Cell Division (RND) superfamily which localizes to the plasma membrane. Members of the RND superfamily all probably catalyze substrate efflux via an H+ antiport mechanism, utilizing the proton-motive force (reviewed in Nikaido, 2018). The oqxA gene has been found on plasmids of fluoroquinolone-resistant E.coli, and the protein exports a wide variety of antimicrobials (Hansen et al., 2004; Hansen et al., 2007; reviewed in Ruiz et al., 2012; Shariati et al., 2022).
Equation: Fluoroquinolone antibiotics [cytosol] + H+ [periplasmic space] -> Fluoroquinolone antibiotics [periplasmic space] + H+ [cytosol]
Catalyst: OqxA [plasma membrane], xenobiotic transmembrane transporter activity
Where:
  Fluoroquinolone antibiotics = any of ciprofloxacin, levofloxacin
  ciprofloxacin = ciprofloxacin [Guide to Pharmacology:10902]
  levofloxacin = levofloxacin [Guide to Pharmacology:10911]
References, PMID: 36620240, 15328093, 22831841, 17526501, 29577985
Leads to: step 10

5. Pef exports fluoroquinolones
pef (aka qepA)-like genes, coding for transport proteins of major facilitator type, are present on many E.coli plasmids. pef uses a proton antiport mechanism to specifically export fluoroquinolone antibiotics out of the bacterial cytosol (Perichon et al., 2007; Yamane et al., 2007; reviewed in Ruiz et al., 2012; Shariati et al., 2022).
Equation: Fluoroquinolone antibiotics [cytosol] + H+ [periplasmic space] -> Fluoroquinolone antibiotics [periplasmic space] + H+ [cytosol]
Catalyst: Pef [plasma membrane], xenobiotic transmembrane transporter activity
References, PMID: 36620240, 17548499, 22831841, 17470656
Leads to: step 10

6. MacA:MacB:TolC transports azithromycin from the cytosol to the periplasm
The tripartite efflux system MacA:MacB:TolC in enterobacteria confers resistance to macrolides, for example azithromycin. The system consists of a porin TolC trimer in the outer membrane, the ATPase inner membrane pump MacB, and a binding protein MacA that increases the pump's capacity and affinity to macrolides. The TolC trimer projects an α-helical tunnel across the periplasm, ending at the inner membrane transporter. The transport consists of two reactions, both catalyzed by the periplasm-spanning complex. In the first reaction catalyzed by the MacB subunit, one molecule of ATP is spent for the export of azithromycin out of the cytosol (Kobayashi et al. 2001; Pei et al., 2011; reviewed by Alav et al., 2021).
Equation: H2O [cytosol] + ATP [cytosol] + azithromycin [cytosol] -> ADP [cytosol] + azithromycin [periplasmic space] + Pi [cytosol]
Catalyst: MacA:MacB:TolC [cell outer membrane], ABC-type xenobiotic transporter activity (active unit: MacB) (EC 7.6.2.2)
Where:
  azithromycin = azithromycin [Guide to Pharmacology:6510]
  MacA:MacB:TolC = complex of MacA, MacB, TolC trimer
  TolC trimer = complex of 3 TolC
References, PMID: 21245342, 33909410, 11544226
Leads to: step 7

7. MacA:MacB:TolC transports azithromycin from the periplasm to the extracellular region
The tripartite efflux system MacA:MacB:TolC in enterobacteria confers resistance to macrolides, for example azithromycin. The system consists of a porin TolC trimer in the outer membrane, the ATPase inner membrane pump MacB, and a binding protein, MacA, that increases the pump's capacity and affinity to macrolides. The TolC trimer projects an α-helical tunnel across the periplasm, ending at the inner membrane transporter. The transport consists of two reactions, both catalyzed by the periplasm-spanning complex. In the second reaction catalyzed by the TolC trimer, azithromycin diffuses to extracellular space (Kobayashi et al. 2001; Pei et al., 2011; reviewed by Alav et al., 2021).
Equation: azithromycin [periplasmic space] -> azithromycin [extracellular region]
Catalyst: MacA:MacB:TolC [cell outer membrane], porin activity (active unit: TolC trimer)
References, PMID: 21245342, 33909410, 11544226

8. AcrA:AcrB:TolC transports antibiotics from the cytosol to the periplasm
The tripartite efflux system acrA:acrB:tolC is the predominant efflux system in members of enterobacteria. It has a wide substrate profile, consisting of multiple different classes of antibiotics (chloramphenicols, tetracyclines, quinolones, macrolides, and β-lactams) and other xenobiotics like n-alkane solvents (Tsukagoshi & Aono, 2000). acrB is a transport protein of the Resistance-Nodulation-Cell Division (RND) superfamily which localizes to the plasma membrane. Together with the acrA bridge acrB is bound to the tolC trimer porin in the outer membrane (Wehmeier et al. 2008, Zgurskaja & Nikaido 1999; reviewed by Alav et al., 2021). Members of the RND superfamily all probably catalyze substrate efflux via an H+ antiport mechanism, utilizing the proton-motive force (reviewed in Nikaido, 2018).
Equation: AcrAB:TolC cargo [cytosol] + H+ [periplasmic space] -> H+ [cytosol] + AcrAB:TolC cargo [periplasmic space]
Catalyst: AcrA:AcrB:TolC [cell outer membrane], xenobiotic transmembrane transporter activity (active unit: AcrB)
Where:
  AcrAB:TolC cargo = any of Aminoglycoside antibiotics, Fluoroquinolone antibiotics, azithromycin, tetracyclines:Mg2+, β-lactam antibiotics, n-alkane solvents
  Aminoglycoside antibiotics = any of amikacin, gentamicin, neomycin B, streptomycin, tobramycin
  amikacin = amikacin(4+) [Guide to Pharmacology:10894]
  gentamicin = gentamicin [Guide to Pharmacology:2427]
  neomycin B = neomycin B(5+) [Guide to Pharmacology:709]
  streptomycin = streptomycin [Guide to Pharmacology:10923]
  tobramycin = tobramycin [Guide to Pharmacology:10930]
  β-lactam antibiotics = any of ceftriaxone, cephalothin, penicillin G
  ceftriaxone = ceftriaxone(1-) [Guide to Pharmacology:5326]
  cephalothin = cefalotin(1-) [Guide to Pharmacology:8798]
  penicillin G = benzoylpenicillin(1-) [Guide to Pharmacology:4796]
  n-alkane solvents = any of decane, heptane, nonane, octane
  AcrA:AcrB:TolC = complex of AcrA, AcrB, TolC trimer
References, PMID: 9878415, 33909410, 18936189, 29577985, 10940021
Leads to: step 10, step 11

9. MdtE:MdtF:TolC exports beta-lactams to the periplasm
The MdtE/MdtF (aka MdtEF or YhiUV) transporter complex in the bacterial plasma membrane in conjunction with the TolC outer membrane porin (MdtEF-TolC) is one factor of beta-lactam resistance in E.coli (Nishino et al., 2003; reviewed by Alav et al., 2021). MdtF is a transport protein of the Resistance-Nodulation-Cell Division (RND) superfamily, homologous to AcrB. Together with the MdtE bridge, MdtF is bound to the TolC trimer porin in the outer membrane (Zgurskaja & Nikaido 1999; reviewed by Alav et al., 2021). Members of the RND superfamily all probably catalyze substrate efflux via an H+ antiport mechanism, utilizing the proton-motive force (reviewed in Nikaido, 2018).
Equation: β-lactam antibiotics [cytosol] + H+ [periplasmic space] -> β-lactam antibiotics [periplasmic space] + H+ [cytosol]
Catalyst: MdtE:MdtF:TolC [cell outer membrane], xenobiotic transmembrane transporter activity
Where:
  MdtE:MdtF:TolC = complex of MdtF, TolC trimer, MdtE
References, PMID: 9878415, 33909410, 12937021, 29577985
Leads to: step 10, step 11

10. AcrA:AcrB:TolC transports antibiotics from the periplasm to the extracellular region
The tripartite efflux system acrA:acrB:tolC is the predominant efflux system in members of enterobacteria. It has a wide substrate profile, consisting of multiple different classes of antibiotics (chloramphenicols, tetracyclines, quinolones, macrolides, and β-lactams) and other xenobiotics like n-alkane solvents (Tsukagoshi & Aono, 2000). acrB is a transport protein of the Resistance-Nodulation-Cell Division (RND) superfamily which localizes to the plasma membrane. Together with the acrA bridge acrB is bound to the tolC trimer porin in the outer membrane, In the second reaction catalyzed by the tolC trimer, substrate diffuses to extracellular space (Zgurskaja & Nikaido 1999; reviewed by Alav et al., 2021).
Equation: AcrAB:TolC cargo [periplasmic space] -> AcrAB:TolC cargo [extracellular region]
Catalyst: AcrA:AcrB:TolC [cell outer membrane], porin activity (active unit: TolC trimer)
References, PMID: 9878415, 33909410, 10940021

11. MdtE:MdtF:TolC exports beta-lactams to extracellular space
The MdtE/MdtF (aka MdtEF or YhiUV) transporter complex in the bacterial plasma membrane in conjunction with the TolC outer membrane porin (MdtEF-TolC) is one factor of beta-lactam resistance in E.coli (Nishino et al., 2003; reviewed by Alav et al., 2021). MdtF is a transport protein of the Resistance-Nodulation-Cell Division (RND) superfamily, homologous to AcrB. Together with the MdtE bridge, MdtF is bound to the TolC trimer porin in the outer membrane. In the second reaction catalyzed by the TolC trimer, beta-lactams diffuse to extracellular space (Zgurskaja & Nikaido 1999; reviewed by Alav et al., 2021).
Equation: β-lactam antibiotics [periplasmic space] -> β-lactam antibiotics [extracellular region]
Catalyst: MdtE:MdtF:TolC [cell outer membrane], porin activity (active unit: TolC trimer)
References, PMID: 9878415, 33909410, 12937021, 29577985

12. EmrE dimer exports xenobiotics to periplasm
E.coli EmrE dimer transports molecules of polyaromatic cation type from the bacterial cytosol to the periplasm, by a coupled 2-proton antiport mechanism. Transported molecules include cationic antiseptics like ethidium, benzalkonium or acriflavinium ions, as well as the aminoglycoside antibiotics streptomycin and tobramycin (Purewal et al., 1990; Morimyo et al., 1992; reviewed in Henzler-Wildman, 2011; Tong et al., 2021).
Equation: 2 H+ [periplasmic space] + EmrE cargo [cytosol] -> EmrE cargo [periplasmic space] + 2 H+ [cytosol]
Catalyst: EmrE dimer [plasma membrane], xenobiotic transmembrane transporter activity
Where:
  EmrE cargo = any of ethidium, streptomycin, tobramycin, benzalkonium, dequalinium, diaminoacridinium, diaminomethylacridinium
  diaminoacridinium = 3,6-diaminoacridine(1+)
  diaminomethylacridinium = 3,6-diamino-10-methylacridinium
  EmrE dimer = complex of 2 emrE
References, PMID: 33617866, 1320256, 22100111, 2185131

13. TEM-1 hydrolyzes penicillin G
Beta-lactamase TEM (TEM-1) is the most common beta-lactamase encoded on plasmids in Gram-negative bacteria. It effectively hydrolyses penicillins and many cephalosporins (Brown et al. 2009).
Equation: H2O + penicillin G -> substituted β-amino acid
Location: cytosol
Catalyst: bla(24-286), beta-lactamase activity (EC 3.5.2.6)
Where:
  substituted β-amino acid = substituted beta-amino acid zwitterion
References, PMID: 19812041

14. OXA-9 hydrolyzes penicillin G
Oxacillinases are narrow-spectrum beta-lactamases that exhibit a preference for penicillins, such as ampicillin and oxacillin. Beta-lactamase OXA-9 (OXA-9) is specific to the Klebsiella genus (Tolmasky & Crosa 1993).
Equation: H2O + penicillin G -> substituted β-amino acid
Location: cytosol
Catalyst: bla(25-274), beta-lactamase activity (EC 3.5.2.6)
References, PMID: 8382826

15. KPC-2 hydrolyzes cephalothin
In addition to penicillins and many cephalosporins, carbapenemases can hydrolyse carbapenems and some monobactams. Carbapenem-hydrolyzing beta-lactamase KPC (KPC-2) is plasmid-encoded and is found in the Klebsiella genus (Yigit et al. 2003).
Equation: cephalothin + H2O -> substituted β-amino acid
Location: cytosol
Catalyst: KPC-2, beta-lactamase activity (EC 3.5.2.6)
References, PMID: 14638498

16. AAC(6′)-Ib acetylates ciprofloxacin
Many E.coli plasmids contain genes coding for AAC(6′)-Ib which acetylates fluoroquinolones like ciprofloxacin at the 4-amino position of the piperazinyl moiety (Robicsek et al., 2006; Vetting et al., 2008; reviewed in Ruiz et al., 2012; Shariati et al., 2022).
Equation: Ac-CoA + ciprofloxacin -> N-acetylciprofloxacin + CoA-SH + H+
Location: cytosol
Catalyst: AAC(6')-Ib, N-acetyltransferase activity (EC 2.3.1.5)
Where:
  Ac-CoA = acetyl-CoA(4-)
  CoA-SH = coenzyme A(4-)
References, PMID: 16369542, 22831841, 18710261

17. Gdx dimer exports cationic aromatics to periplasm
E.coli Gdx dimer transports cationic aromatic molecules from the bacterial cytosol to the periplasm, exchanging one quarternary ammonium ion for two protons. The natural substrate of Gdx is guanidinium but, when Gdx is overexpressed, it confers resistance to a subset of toxic quaternary ammonium compounds used as surface antiseptic, such as cetylpyridinium, cetyldimethylethyl ammonium and cetrimide cations (Chung & Saier, 2002; Kermani et al., 2018; reviewed in Tong et al., 2021).
Equation: cationic aromatics [cytosol] + 2 H+ [periplasmic space] -> cationic aromatics [periplasmic space] + 2 H+ [cytosol]
Catalyst: Gdx dimer [plasma membrane], xenobiotic transmembrane transporter activity
Where:
  cationic aromatics = any of cetrimide, cetyldimethylethylammonium, cetylpyridinium, guanidinium
  cetrimide = cetrimide cation(1+)
  Gdx dimer = complex of 2 gdx
References, PMID: 33617866, 11948170, 29507227

18. RMTases methylate 16S ribosomal RNA
Several 16S rRNA (guanine(1405)-N(7))-methyltransferase (16S RMTase) genes have been found in Klebsiella pneumoniae, often colocated with NDM-type carbapenemase genes. The enzymes methylate the 16S rRNA part of the prokaryotic small (30S) ribosomal subunit at the 1405-guanosine position, using up one S-adenosylmethionine (SAM) molecule, thereby preventing the binding of 4,6-disubstituted aminoglycosides like gentamicin. At least eight different 16S RMTase genes have been isolated from K.pneumoniae infecting patients worldwide (Bueno et al., 2013; Galimand et al., 2005; Galimand et al. 2012; Hu et al., 2014; Poirel et al., 2011; Tada et al., 2013; Wachino et al., 2012; reviewed in Doi et al., 2016).
Equation: S-adenosyl-L-methionine + Kpn 16S rRNA (U33121) -> S-adenosyl-L-homocysteine + 7mG-16S rRNA (Kpn) (U33121)
Location: cytosol
Catalyst: 16S RMTases, rRNA methyltransferase activity (EC 2.1.1)
Where:
  S-adenosyl-L-methionine = S-adenosyl-L-methionine zwitterion
  S-adenosyl-L-homocysteine = S-adenosyl-L-homocysteine zwitterion
  7mG-16S rRNA (Kpn) (U33121): with monomethylated residue at 1405
  16S RMTases = any of ArmA, RmtB, RmtC, RmtD, RmtF, RmtG, RmtH
References, PMID: 23978353, 22547620, 23478957, 27208771, 15980373, 21628303, 24841274, 23459483, 22673098

19. Qnr binds gyrase
The plasmid-encoded Qnr protein binds to the gyrase holoenzyme (GyrA:GyrB), protecting it from quinolone antimicrobials like ciprofloxacin (Tran et al. 2005).
Equation: Qnr + gyrase -> Qnr:gyrase
Location: cytosol
Where:
  gyrase = complex of 2 GyrB, 2 GyrA
  Qnr:gyrase = complex of Qnr, gyrase
References, PMID: 15616284

20. BlaSHV-12 hydrolyzes ceftriaxone
BlaSHV-12 is a common plasmid-encoded extended spectrum beta-lactamase in Klebsiella and other enterobacteria that is able to hydrolyse penicillins, cephalosporins like cephalothin, but also third generation cephalosporins like ceftriaxone (Nüesch-Inderbinen et al 1997, Kim et al. 1998).
Equation: ceftriaxone + H2O -> substituted β-amino acid
Location: cytosol
Catalyst: BlaSHV-12, beta-lactamase activity (EC 3.5.2.6)
References, PMID: 9574728, 9145849

21. BlaSHV-12 hydrolyzes cephalothin
BlaSHV-12 is a common plasmid-encoded extended spectrum beta-lactamase in Klebsiella and other enterobacteria that is able to hydrolyse penicillins and cephalosporins like cephalothin (Nüesch-Inderbinen et al 1997, Kim et al. 1998).
Equation: cephalothin + H2O -> substituted β-amino acid
Location: cytosol
Catalyst: BlaSHV-12, beta-lactamase activity (EC 3.5.2.6)
References, PMID: 9574728, 9145849

Participating genes (0): 
Escherichia coli genes: AAC(6')-Ib, bla, oqxA, pef, qnr, tetA, tetB
Escherichia coli K-12 genes: acrA, acrB, emrE, gdx, gyrA, gyrB, macA, macB, mdfA, mdtE, mdtF, tolC
Klebsiella pneumoniae genes: KPC-2, U33121, armA, bla, blaSHV-12, rmtB, rmtC, rmtD, rmtF, rmtG, rmtH